Heparin, Low-Molecular-Weight
Homo sapiens, Comparative Toxicogenomics Database, MeSH D006495

Effects on cell and tissue processes:
- Heparin, Low-Molecular-Weight results in decreased complement activation (PMID 20035973)
- Heparin, Low-Molecular-Weight results in decreased response to oxidative stress, in Serum (PMID 17162433)
